TNFRSF10B (tumor necrosis factor receptor superfamily, member 10b)
Signalling relations curated in SPIKE. Organism: Homo sapiens.

- Member of: TNFRSF10 (family); TRAILR (family)
- Upstream: TNFRSF10A activates (+) TNFRSF10B by physical interaction [Schneider 1997, PMID 9430228]
- Upstream: NFkB activates (+) TNFRSF10B by transcription regulation [Ravi 2001, PMID 11283615]
- Upstream: TP53 activates (+) TNFRSF10B by transcription regulation. 'DR5 (also called TRAIL receptor 2 and KILLER) is an apoptosis-inducing membrane receptor for tumor necrosis factor-related apoptosis-inducing ligand (also called TRAIL and Apo2 ligand). DR5 is a transcriptional target of p53, and its overexpression induces cell death in vitro. ' [Burns 2001, PMID 11498783]
- Upstream: TNFSF10 activates (+) TNFRSF10B by physical interaction [Kimberley 2004, PMID 15538968]
- Downstream: TNFRSF10B activates (+) RIPK1 by physical interaction [Chaudhary 1997, PMID 9430227]
- Downstream: TNFRSF10B activates (+) TRADD by physical interaction [Schneider 1997, PMID 9430228] [Chaudhary 1997, PMID 9430227]
- Downstream: TNFRSF10B activates (+) FADD by physical interaction [Schneider 1997, PMID 9430228] [Chaudhary 1997, PMID 9430227] [Thomas 2004, PMID 15173180]
- Interacts with: TNFSF10 (IP) [PMID 10542098, 16189514]; CFLAR (IP) [PMID 16189514]; FADD (IP) [PMID 10894160, 16189514]; ARAP1 (IP) [PMID 18165900]